Organism: Homo sapiens
Source: CORUM
Cell line: MDAH041 cells
Purification: coimmunoprecipitation; gst pull down
Reference: PMID 10953010

Subunits (2):
- AR (androgen receptor): Androgen receptor
- CCNE1 (cyclin E1): G1/S-specific cyclin-E1

Complex: AR-CCNE1 complex
The effect of cyclin E (CCNE1) on the induction of an endogenous androgen-responsive gene, PSA, was examined in human prostate tumor LNCaP cells (which express endogenous ARs). Exposure of these cells to DHT induced a 12-fold increase in the amount of PSA mRNA.
Functions: nucleus; response to testosterone; positive regulation of DNA-templated transcription; cellular response to steroid hormone stimulus
Drugs: Using GST-pulldown and chloramphenicol acetyltransferase (CAT) experiments, it was shown that (the non-FDA approved drug) dihydrotestosterone (DHT) increases formation and activity of the AR-CCNE1 complex (PMID: 10953010).
